# Caloxanthin <=> Nostoxanthin
KEGG reaction R07842

## Equation
Caloxanthin <=> Nostoxanthin

## Compounds
Caloxanthin (C16282, C40H56O3)
Nostoxanthin (C16284, C40H56O4)

## Substrate-product pairs
Caloxanthin / Nostoxanthin (RC01993)

## Pathways
Carotenoid biosynthesis (map00906)

## Comment
crtG
